Phospholipid metabolism in Novosphingobium aromaticivorans (strain ATCC 700278 / DSM 12444 / CCUG 56034 / CIP 105152 / NBRC 16084 / F199)

Class: Lipid metabolism

Member: Phosphate acyltransferase, gene plsX (Saro_2367), UniProt Q2G5S0, EC 2.3.1.274
  a fatty acyl-[ACP] + phosphate = an acyl phosphate + holo-[ACP] [RHEA:42292]
  Location: Cytoplasm
  Function: Catalyzes the reversible formation of acyl-phosphate (acyl-PO(4)) from acyl-[acyl-carrier-protein] (acyl-ACP). This enzyme utilizes acyl-ACP as fatty acyl donor, but not acyl-CoA.
  Evidence for the pathway: by sequence model
Member: Glycerol-3-phosphate acyltransferase, gene plsY (Saro_1800), UniProt Q2G7D3, EC 2.3.1.275
  an acyl phosphate + sn-glycerol 3-phosphate = a 1-acyl-sn-glycero-3-phosphate + phosphate [RHEA:34075]
  Location: Cell inner membrane; Multi-pass membrane protein
  Function: Catalyzes the transfer of an acyl group from acyl-phosphate (acyl-PO(4)) to glycerol-3-phosphate (G3P) to form lysophosphatidic acid (LPA). This enzyme utilizes acyl-phosphate as fatty acyl donor, but not acyl-CoA or acyl-ACP.
  Evidence for the pathway: by sequence model
